Possible Homo sapiens genes, matched automatically to the figure's text: RAC1, RAF1, BCL2

Caption: Model of calmodulin and protein kinase C (PKC) modulating critical features of KRas-driven tumourigenesis. This hypothetical model is based on studies comparing the impact of pharmacological compounds modulating PKC or calmodulin activity in a variety of cell models expressing wild-type or oncogenic and constitutively active KRas (KRasG12V) containing Ser181-phosphomimetic or non-phosphorylatable mutants (see for further details) [,,,,,]. (1) Ca2+/calmodulin binding to the polybasic region (PBR) within the hypervariable region (HVR) of KRas inhibits PKC-mediated Ser181 phosphorylation of KRas (P-Ser181) by sterical hindrance. Complex formation of calmodulin with (active) KRas-GTP may segregate KRas to membrane microdomains where KRas-GTP could be more susceptible to GTPase activating protein (GAP)-mediated KRas inactivation. This ensures KRas inactivation and termination of KRas-GTP-mediated activation of phosphoinositide 3-kinase (PI3K) effector pathways. (2) Low Ca2+ levels disrupt KRas/calmodulin interaction and favor PKC-mediated Ser181 phosphorylation of KRas. (3) This allows a conformational change in P-Ser181 KRas and is followed by its segregation to distinct plasma membrane microdomains or endosomal membranes (omitted in this scheme), where interaction and activation of effectors like PI3K can occur. (4) Ser181 phosphorylation of oncogenic KRas (KRasG12V) triggers PI3K and Akt-dependent anti-apoptotic signals driven by B-cell lymphoma 2 (bcl2) and mammalian target of rapamycin complex (mTORC) that promote survival and cell growth, respectively. (5) PI3K also activates Rac1 guanine nucleotide exchange factors (Rac1 GEFs) that promote activation of Rac1 (Rac1-GTP) on plasma (or endosomal) membranes (dashed lines). The membrane location of phosphatidyl-4,5-biphosphate (PIP2) and phospharidylinositol-3,4,5-triphosphate (PIP3) is indicated. (6) Alternatively, active KRas (KRas-GTP) can directly associate with a Rac1-GEF to activate Rac1. (7) Vice versa, active Rac1-GTP and its effector Pak1 have been suggested to facilitate Ser338 Raf1 phosphorylation and activation, which affects proliferation along the Raf1/mitogen-activated protein kinase (MAPK) pathway. (8) Rac1-GTP drives actin dynamics linked to cell migration. (9) These complex regulatory networks are highlighted by the requirement of Rac1 activity in KRas-driven cancers (see for further details). Overall, Ser181 phosphorylation of oncogenic KRas is at the forefront of multiple signalling pathways that are fundamental to cellular events that drive tumour growth and metastasis. This can be counteracted by KRas/calmodulin complex formation, providing a potential tool to reduce signal output of oncogenic KRas.
Paper: Pleiotropic Roles of Calmodulin in the Regulation of KRas and Rac1 GTPases: Functional Diversity in Health and Disease. Francesc Tebar, et al. Int J Mol Sci. 2020 May;21(10):3680. PMC7279331, F3
Pathway figure: Calmodulin and protein kinase C (PKC) modulating critical features of KRas-driven tumourigenesis
